Organism: Homo sapiens

Complexes listed under this subunit:
[this subunit] x4 [PDB; PDB:2rf0]

Subunit: MAP3K10